Utilization of urea

Organism: Bacillus subtilis 168
Source: SubtiWiki functional category

Parent categories: Metabolism > Amino acid/ nitrogen metabolism > Utilization of nitrogen sources other than amino acids

Genes and their functions:
- ureA (BSU_36660): utilization of urea as alternative nitrogen source
   product: urease (gamma subunit)
   EC: 3.5.1.5
   reaction: 2 H+ + H2O + urea => CO2 + 2 NH4+ (according to UniProt)
   localization: cytoplasm (according to Swiss-Prot)
- ureB (BSU_36650): utilization of urea as alternative nitrogen source
   product: urease (beta subunit)
   EC: 3.5.1.5
   reaction: 2 H+ + H2O + urea => CO2 + 2 NH4+ (according to UniProt)
   localization: cytoplasm (according to Swiss-Prot)
- ureC (BSU_36640): utilization of urea as alternative nitrogen source
   product: urease (alpha subunit)
   EC: 3.5.1.5
   reaction: 2 H+ + H2O + urea => CO2 + 2 NH4+ (according to UniProt)
   cofactors: nickel
   localization: cytoplasm (according to Swiss-Prot)
